6-methoxymellein biosynthesis (MetaCyc pathway; reactions matched in BKMS-react)

1. S-adenosyl-L-methionine + 6-hydroxymellein = S-adenosyl-L-homocysteine + 6-methoxymellein
   enzyme: 6-hydroxymellein O-methyltransferase (EC 2.1.1.108)
   note: natural substrates
   ids: KEGG R03934; MetaCyc 6-HYDROXYMELLEIN-O-METHYLTRANSFERASE-RXN; BRENDA BR43867
2. 2 malonyl-CoA + acetyl-CoA = 4-hydroxy-6-methyl-2-pyrone + 3 CoA + 2 CO2
   enzyme:  (EC 2.3.1); 2,3',4,6-tetrahydroxybenzophenone synthase (EC 2.3.1.151); [acyl-carrier-protein] S-malonyltransferase (EC 2.3.1.39) [Homo sapiens MCAT, FASN; Mus musculus Mcat, Fasn; Saccharomyces cerevisiae S288C MCT1, FAS1; Escherichia coli K-12 fabD; Bacillus subtilis subsp. subtilis str. 168 fabD, pksC, pksE]; chalcone synthase (EC 2.3.1.74) [Arabidopsis thaliana CHS; Bacillus subtilis subsp. subtilis str. 168 bcsA]; no enzyme assigned
   note: 2-Pyrone synthase; natural substrates
   ids: KEGG R06510; MetaCyc RXN-7404; SABIO-RK 6086; BRENDA BS321291
3. acetyl-CoA + malonyl-CoA + NADPH + H+ = 6-hydroxymellein + coenzyme A + CO2 + NADP+ + H2O
   enzyme: no enzyme assigned;  (EC 2.3.1)
   note: natural substrates
   ids: MetaCyc RXN-7405; SABIO-RK 12374
Gene names in square brackets are Swiss-Prot proteins with that EC number.